Pathway figure: DM2 is a top KEGG pathway for OvCa and ThCa
Paper: An Integrative Variant Scoring Function for Finding Novel Genes Associated with Ovarian and Thyroid Cancer. Amanda Bataycan, et al. Int J Environ Res Public Health. 2026 Apr;23(4). PMC13115708, F4
Automatic matches of the figure's words to Homo sapiens gene names (unchecked): INS, INSR, TNF, MTOR, IRS1, MAFA

Caption: DM2 is a top KEGG pathway for OvCa and ThCa. (a) Full pathway diagram; (b) a cropped and zoomed-in view of the bottom left section of (a), illustrating potential genomic cascading effects associated with DM2. An interactive image can be viewed at the following link: https://www.kegg.jp/pathway/hsa04930 (accessed on 26 July 2024). As defined by KEGG, green boxes represent gene products, and red lettering indicates disease associated gene variants
